Bmpr2 (MGI:MGI:1095407)
GO-CAM causal activity model. Organism: Mus musculus.

Annotated activities:
- Bmpr2 acts causally upstream of or within anterior/posterior pattern specification [mutant phenotype: PMID 10772805]
- Bmpr2 acts causally upstream of or within limb development [genetic interaction: PMID 23610558]
- Bmpr2 acts causally upstream of or within BMP signaling pathway [sequence orthology: PMID 17472960]
- Bmpr2 acts causally upstream of or within mesoderm formation [mutant phenotype: PMID 10772805]
- Bmpr2 acts causally upstream of or within anterior/posterior pattern specification (occurs in vertebral column) [genetic interaction: PMID 15542835]
- Bmpr2 acts causally upstream of or within maternal placenta development [mutant phenotype: PMID 23676498]
- Bmpr2 acts causally upstream of or within positive regulation of protein phosphorylation [sequence orthology: PMID 17472960]
- Bmpr2 acts causally upstream of or within BMP signaling pathway (occurs in smooth muscle cell) [mutant phenotype: PMID 17472960]
Other statements:
- Bmpr2 (located in cell surface) [direct assay: PMID 12117821]
- Bmpr2 (located in plasma membrane (part of decidual cell)) [direct assay: PMID 23676498]
- Bmpr2 (located in plasma membrane (part of smooth muscle cell; part of uterus)) [direct assay: PMID 23676498]
- Bmpr2 (located in postsynaptic density) [direct assay: PMID 17114649]